glutarate dioxygenase
KEGG ortholog K15737
Symbol: csiD
EC: 1.14.11.64

## Reactions catalysed
Glutarate + 2-Oxoglutarate + Oxygen <=> (S)-2-Hydroxyglutarate + Succinate + CO2 (R12216)

## Pathways
Lysine degradation (map00310)
Metabolic pathways (map01100)
Microbial metabolism in diverse environments (map01120)

## Modules
Lysine degradation, bacteria, L-lysine => succinate (M00956)
Lysine degradation, bacteria, L-lysine => glutarate => succinate/acetyl-CoA (M00957)
Lysine degradation, bacteria, L-lysine => D-lysine => succinate (M00960)

## Functional classification
Enzymes > 1. Oxidoreductases > 1.14  Acting on paired donors, with incorporation or reduction of molecular oxygen > 1.14.11  With 2-oxoglutarate as one donor, and incorporation of one atom of oxygen into each donor > 1.14.11.64  glutarate dioxygenase

## Genes in model organisms
Escherichia coli K-12 MG1655: glaH

## References
Metzner M et al. Multiple stress signal integration in the regulation of the complex sigma S-dependent csiD-ygaF-gabDTP operon in Escherichia coli. Mol Microbiol 51:799-811 (2004) doi:10.1046/j.1365-2958.2003.03867.x
Knorr S et al. Widespread bacterial lysine degradation proceeding via glutarate and L-2-hydroxyglutarate. Nat Commun 9:5071 (2018) doi:10.1038/s41467-018-07563-6
